Caption: Biochemistry of pyrimidine nucleotide synthesis. Ribose base biosynthesis comes from the pentose phosphate pathway (PPP) in the cytosol. Mitochondrial TCA cycle metabolites oxaloacetate and aspartate (asp) supply three out of the four carbons in the diazine ring. •: Possible cytosolic-derived carbons, •: Possible mitochondrial-derived carbons. •: Nitrogen.
Paper: Mitochondrial Metabolism in Major Neurological Diseases. Zhengqiu Zhou, et al. Cells. 2018 Dec;7(12):229. PMC6316877, F2
Pathway figure: Biochemistry of pyrimidine nucleotide synthesis
